Reaction: H(+) (MNXM1) [side 1] + ADP (MNXM40333) [side 1] + midazolam (MNXM62123) [side 2] + phosphate (MNXM9) [side 1] = ATP (MNXM3) [side 1] + midazolam (MNXM62123) [side 1] + H2O (WATER) [side 1]
Mass and charge balanced. Transport between compartments.
Compounds:
- H(+) (MNXM1; mnx:PROTON), H, charge 1, SMILES [H+]
- ADP (MNXM40333; chebi:456216), C10H12N5O10P2, charge -3, SMILES NC1=NC=NC2=C1N=CN2[C@@H]1O[C@H](COP(=O)([O-])OP(=O)([O-])[O-])[C@@H](O)[C@H]1O
- midazolam (MNXM62123; chebi:6931), C18H13ClFN3, charge 0, SMILES CC1=NC=C2CN=C(C3=CC=CC=C3F)C3=C(C=CC(Cl)=C3)N21
- phosphate (MNXM9; chebi:43474), HO4P, charge -2, SMILES [H]OP(=O)([O-])[O-]
- ATP (MNXM3; chebi:30616), C10H12N5O13P3, charge -4, SMILES NC1=NC=NC2=C1N=CN2[C@@H]1O[C@H](COP(=O)([O-])OP(=O)([O-])OP(=O)([O-])[O-])[C@@H](O)[C@H]1O
- H2O (WATER; mnx:WATER), H2O, charge 0, SMILES [H]O[H]

The same reaction in each source database:
- BiGG: ADP C10H12N5O10P2 [cytosol] + H+ [cytosol] + Phosphate [cytosol] + Midazolam [extracellular] = ATP C10H12N5O13P3 [cytosol] + H2O H2O [cytosol] + Midazolam [cytosol]
- VMH: Water [cytosol] + ATP [cytosol] + Midazolam [cytosol] => h [cytosol] + ADP [cytosol] + hydrogenphosphate [cytosol] + Midazolam [extracellular]

Names: Efflux of midazolam by P-gp from the enterocytes into lumen

Source identifiers: BiGG MDZtu, VMH MDZtu
MetaNetX MNXR159579
